Protopine (cpd03085) in ModelSEED biochemistry

formula C20H19NO5, charge 0, mass 353.0; SMILES CN1CCc2cc3c(cc2C(=O)Cc2ccc4c(c2C1)OCO4)OCO3; InChIKey GPTFURBXHJWNHR-UHFFFAOYSA-N

Synonyms: 4,6,7,14-Tetrahydro-5-methyl-bis(1,3)benzodioxolo(4,5-c-5',6'-g)azecin-13(5H)-one; 7-methyl-2,3:9,10-bis[methylenebis(oxy)]-7,13a-secoberbin-13a-one; 7-methyl-6,8,9,16-tetrahydrobis[1,3]benzodioxolo[4,5-c:5',6'-g]azecin-15(7H)-one; Corydinine; Fumarine; Macleyine

KEGG C05189; MetaCyc PROTOPINE; ChEBI 16415

Formed in:
- NADPH + O2 + (S)-cis-N-methylstylopine => H2O + NADP + Protopine (rxn03215, EC 1.14.13.37)
- O2 + (S)-cis-N-methylstylopine + Reduced flavin <=> H2O + 2 H+ + Protopine + Flavin (rxn41123)
Consumed in:
- NADPH + O2 + H+ + Protopine => H2O + NADP + 6-Hydroxyprotopine (rxn03214, EC 1.14.13.55)
- O2 + Protopine + Reduced flavin <=> H2O + Flavin (rxn47885, EC 1.14.14.98)
- O2 + Protopine + reduced [NADPH--hemoprotein reductase] <=> H2O + H+ + 6-Hydroxyprotopine + oxidized [NADPH--hemoprotein reductase] (rxn49492)